Participants:
- (9Z,12Z)-octadecadienoate [linoleate]: CHEBI:30245; formula C18H31O2, charge -1; SMILES CCCCC/C=C\C/C=C\CCCCCCCC(=O)[O-]
- O2 [dioxygen]: CHEBI:15379; formula O2, charge 0; SMILES O=O
- 13-hydroperoxy-(9Z,11E)-octadecadienoate [13-HPODE(1−)]: CHEBI:90823; formula C18H31O4, charge -1; SMILES CCCCCC(/C=C/C=C\CCCCCCCC(=O)[O-])OO
Reaction SMILES (left to right): CCCCC/C=C\C/C=C\CCCCCCCC(=O)[O-].O=O>>CCCCCC(/C=C/C=C\CCCCCCCC(=O)[O-])OO
Status: approved, chemically balanced.

Enzymes curated in Swiss-Prot (3 proteins, 3 organisms):
- Aspergillus fumigatus (strain ATCC MYA-4609 / CBS 101355 / FGSC A1100 / Af293) (Neosartorya fumigata): AFUA_4G02770, Manganese lipoxygenase (Q4WA38; experimental; PMID:24276623)
- Homo sapiens (Human): ALOX15B, Polyunsaturated fatty acid lipoxygenase ALOX15B (O15296; physiological direction left-to-right; experimental; PMID:27435673, PMID:10542053)
- Rattus norvegicus (Rat): Alox15b, Polyunsaturated fatty acid lipoxygenase ALOX15B (Q8K4F2; physiological direction left-to-right; experimental; PMID:23382512)

Literature: PMID:10542053, PMID:8188678, PMID:24276623

These participants make up RHEA:48848: (9Z,12Z)-octadecadienoate + O2 = 13-hydroperoxy-(9Z,11E)-octadecadienoate
General form of 2 reaction(s):
- (9Z,12Z)-octadecadienoate + O2 = (13S)-hydroperoxy-(9Z,11E)-octadecadienoate (RHEA:22780)
- (9Z,12Z)-octadecadienoate + O2 = (13R)-hydroperoxy-(9Z,11E)-octadecadienoate (RHEA:51240)
